MNXR116190: reaction in the MetaNetX namespace

Reaction: thiosulfate + sulfite + Acceptor = trithionate + a reduced two electron carrier
Not balanced or not checked.

The same reaction in each source database:
- MetaCyc R186-RXN: trithionate + a reduced two electron carrier = thiosulfate + an oxidized electron carrier + sulfite + H+
- ModelSEED rxn48361: Trithionate + Donor-H2 = H+ + Sulfite + H2S2O3 + Acceptor
